MNXR171512: reaction in the MetaNetX namespace

Reaction: GTP + 2 ATP = 3 diphosphate + 3',3',3'-cAAG
Mass and charge balanced.
Compounds:
- GTP (MNXM1103553; chebi:37565), C10H12N5O14P3, charge -4, SMILES NC1=NC2=C(N=CN2[C@@H]2O[C@H](COP(=O)([O-])OP(=O)([O-])OP(=O)([O-])[O-])[C@@H](O)[C@H]2O)C(=O)N1
- ATP (MNXM3; chebi:30616), C10H12N5O13P3, charge -4, SMILES NC1=NC=NC2=C1N=CN2[C@@H]1O[C@H](COP(=O)([O-])OP(=O)([O-])OP(=O)([O-])[O-])[C@@H](O)[C@H]1O
- diphosphate (MNXM11; chebi:33019), HO7P2, charge -3, SMILES [H]OP(=O)([O-])OP(=O)([O-])[O-]
- 3',3',3'-cAAG (MNXM747362; chebi:143810), C30H33N15O19P3, charge -3, SMILES NC1=NC2=C(N=CN2[C@@H]2O[C@@H]3COP(=O)([O-])O[C@H]4[C@@H](O)[C@H](N5C=NC6=C5N=CN=C6N)O[C@@H]4COP(=O)([O-])O[C@H]4[C@@H](O)[C@H](N5C=NC6=C5N=CN=C6N)O[C@@H]4COP(=O)([O-])O[C@H]3[C@H]2O)C(=O)N1

The same reaction in each source database:
- Rhea 60476: GTP + 2 ATP = 3',3',3'-cAAG + 3 diphosphate
